# MAD2L1
Organism: Homo sapiens

Complexes listed under this subunit:
MAD2L1 x2, MAD2L1BP x2 [PDB, hu.MAP; PDB:2qyf]
HT_DM_Cluster180: TTK, MAD2L1, MAD1L1 [Compleat; PMID 22036573]
Mitotic spindle assembly checkpoint complex MAD2: MAD2L1 x2 [ComplexPortal, PDB; PMID 14755292; PDB:3gmh, PDB:2vfx, PDB:2v64]
MAD1L1-MAD2L1 complex: MAD2L1 x4, MAD1L1 x4 [CORUM, Compleat, ComplexPortal, KEGG-MEDICUS, PDB; PMID 14755292, 10436016, 15694304; PDB:1go4]